Organism: Shouchella clausii (strain KSM-K16) (Alkalihalobacillus clausii)

Member: L-rhamnose mutarotase, gene rhaM (ABC0376), UniProt Q5WL37, EC 5.1.3.32
  alpha-L-rhamnose = beta-L-rhamnose [RHEA:25584]
  Location: Cytoplasm
  Evidence for the pathway: by sequence model

Pathway: L-rhamnose metabolism (carbohydrate metabolism) in Shouchella clausii (strain KSM-K16) (Alkalihalobacillus clausii).
